Pathway figure: Drug repurposing discovery in Mpox infection
Paper: Exploration of drug repurposing for Mpox outbreaks targeting gene signatures and host-pathogen interactions. Saber Imani, et al. Sci Rep. 2024;14(NA). PMC11603026, F4
Automatic matches of the figure's words to Homo sapiens gene names (unchecked): EP300, CRK, NEDE, BATF

Caption: Drug repurposing discovery in Mpox infection. This figure illustrates the results of the Steiner tree analysis used to uncover molecular pathways connecting DEGs in Mpox infection, focusing on (A) kinases and (B) transcription factors. The analysis identifies critical nodes and edges within the kinase and transcription factors networks, highlighting the key signaling pathways disrupted by Mpox. The screening of repurposed drugs was conducted based on these identified biological processes and signaling pathways significantly impacted by the infection. This analysis provides insights into potential therapeutic strategies for managing Mpox infection through the repurposing of existing drugs. Proviral genes associated with Mpox infection are represented by red ovals, while antiviral genes are shown in green ovals. FDA-approved drugs targeting proviral genes are indicated by green diamonds, and those targeting antiviral genes are shown in red diamonds. Additionally, yellow diamonds represent drugs that target both antiviral and proviral pathways
